SEED subsystem: Ubiquinone Biosynthesis

Ubiquinone (Coenzyme Q) functions in the respiratory electron transport chain and serves as a lipophilic antioxidant. Ubiquinone is an acceptor of electrons from many cellular dehydrogenases involved in the oxidative metabolism of dihydroorotate, choline, fatty acyl-CoA, glycerolphosphate, sarcosine, and dimethylglycine .
The UQ biosynthetic enzymes may constitute a complex that is tightly bound to the membrane.
In the biosythetic pathway the nucleus is derived from the shikimate pathway via chorismate in bacteria or tyrosin in higher eukaryotes. The prenyl side chain is derived from prenyl diphosphate (prenyl PPi) and the methyl groups are derived from S-adenosylmethionine.

========= Variant codes:==============

(1.0) - Prokaryotes producing ubiquinone from chorismate = genes UbiC,*UbiA,*UbiD,UbiB,UbiG,*UbiH, UbiE, and *UbiF;

(1.7) - Full prokaryotic pathway without ubiD (special case of missing gene since that occures in many genomes);

(1.x) - Organisms, producing ubiquinone from chorismate, but having a missing gene in the pathway;

(2.0) - Organisms, producing ubiquinone in eucariotic way: from tyrosin or phenilalanin, so they do not need UbiC - Chorismate-pyruvate lyase(as in Saccharomyces cerevisiae):

Var.2.0 = genes UbiC,UbiA,*UbiD,UbiB,UbiG,*UbiH, UbiE, and *UbiF

UbiD missed in Schizosaccharomyces pombe [E], and in such bacteria as Xylella fastidiosa

(2.7) - Full "eucariotic-like" pathway without ubiD (special case of missing gene since that occures in many genomes);


(2.x) - Organisms, producing ubiquinone in eucariotic way(from tyrosin or phenilalanin, no Chorismate-pyruvate lyase), but having a missing gene in the pathway;

(3.0) – Organisms, not producing ubiquinone, but containing some of Ubiquinone Biosynthesis genes; Synechocystis does not contain ubiquinone, but the genes specific for enzymes of the ubiquinone pathway are still present;

UbiD is missing in a lot of eucaria ssp.

(-1) – no Ubiquinone Biosynthesis; gene ubiE is shown in some of these organisms because it’s product - Ubiquinone/menaquinone biosynthesis methyltransferase UbiE/COQ5 (EC 2.1.1.-) - participates in Menaquinone biosynthesis as well. Staphylococcus do not produce Ubiquinone but produce Menaquinone, so they have ubiE enzyme.

(0) - not clear, work in progress
----------------------------------------------------------------------------------------------
Ubiquinone (UQ)is constituted of a quinone structure and a side chain isoprenoid. The side chain length of UQ differs between microorganisms.
Abbreviations are Q or Q-n where ‘n’ refers to the number of prenyl units present in the side chain. E. coli contains Q-8 (n=8, a 40 carbon isoprenoid side chain) as the predominant quinone with minor amounts of Q-1 to Q-7 and Q-9. The predominant side chain length is a constant depending on the species.
Homo sapiens, Rhodobacter capsulatus, E. coli, and the yeast, Saccharomyces cerevisiae have side chain lengths of n=10, 9, 8, and 6, respectively.
Aerobic Gram-negative bacteria and eukaryotes contain the benzoquinone, ubiquinone, as the sole quinone, while the facultative anaerobic bacteria such as Escherichia coli contain the naphthoquinones, demethylmenaquinone (DMK) and menaquinone (MK) in addition to ubiquinone.
The archaea, as a group, lack ubiquinone.
The gram-positive organisms Bacillus subtilis and Streptomyces sp. synthesize menaquinones, and the cyanobacterium Synechocystis sp. makes plastoquinone instead of ubiquinone.

Streptococcus - do not produce Ubiquinone or Menaquinone.

Staphylococcus - do not produce Ubiquinone but produce Menaquinone, so they have ubiE enzyme.

Synechocystis - does not contain ubiquinone, but uses plastoquinone both for respiration and for photosynthesis. Nevertheless, the genes specific for enzymes of the ubiquinone pathway are still present.


Yeast seems to produce 4-hydroxybenzoate by two different ways ( see ref#1). It may be produced directly from chorismate by the chorismate pyruvate-lyase reaction similar to E. coli, or alternately from tyrosine, similar to higher eukaryotes. In animal cells, 4-hydroxybenzoate is formed from the essential amino acid tyrosine.
Consistent with the existence of two different routes is the fact that yeast mutants blocked in the formation of 4-hydroxybenzoate have never been isolated. Evidence for the presence of the two alternate routes was obtained using shikimate pathway mutants. Mutants blocked in the formation of shikimate or chorismate are expected to be deficient in the formation of Q, due to their inability to form 4-hydroxybenzoate. Addition of tyrosine to the growth medium restored the ability of these mutants to form 4-hydroxybenzoate and Q.
It was further shown that wild-type yeast normally uses the conversion of chorismate to 4-hydroxybenzoate as the source of precursor for Q. However, in the shikimate pathway mutants, tyrosine is able to compensate fully by providing the 4-hydroxybenzoate required for Q biosynthesis. It seems likely that many of the lower eukaryotes that have the shikimate pathway may contain dual pathways for the biosynthesis of 4-hydroxybenzoate.

============Saccharomyces cerevisiae:============================

Resently it was shown that the major sequence of CoQ synthesizing enzymes, products of COQ3–COQ8, is organized in a multi-subunit complex in yeast. There are eight modifications of the benzoate ring and only two mammalian genes are isolated and their enzymes partly characterized. Coq3p catalyzes two O-methylations and coq7p catalyzes one hydroxylation. The COQ5 gene has been attributed to the C-methylation of the ring and the COQ6 gene is suggested to be involved in one of the hydroxylations. COQ4 and ABC1/COQ8 have been isolated although their function is unknown.

====Explanation for some functional roles:==================

1. UbiC - The formation of 4-hydroxybenzoate from chorismate is the first committed step in the biosynthesis of UQ. This aromatizing reaction is catalyzed by the enzyme chorismate pyruvate-lyase. The ubiC gene has been overexpressed, and the enzyme purified to homogeneity and characterized.

**** in Mycobacterium:
Resently gene Rv2949c (this gene and it's homologs were annotated as hypotetical protein) was establish as a chorismate pyruvate-lyase responsible for the direct conversion of chorismate to p-hydroxybenzoate and identify Rv2949c as the sole enzymatic source of p-hydroxybenzoic acid in M. tuberculosis (see Ref.8)

2. UbiA - 4-Hydroxybenzoate polyprenyltransferase is a key enzyme in the biosynthesis of ubiquinone. It is responsible for the prenylation of 4-hydroxybenzoate using a polyprenyldiphosphate as a side chain precursor. The enzyme is non-specific and can use a variety of prenyl diphosphates as side chain precursors. The lack of specificity of the enzyme also extends to the aromatic substrate. Thus, the enzyme tolerates substitutions by various groups at different positions on the benzene ring of Q. Smaller amounts of UQs with various side chains are formed in E. coli because the prenyl transferase is relatively non-specific. The prenyl transferase incorporates geranyl-, farnesyl- and solanesyl Ppi into 4-hydroxybenzoate. The UbiA homologue COQ2 from S. cerevisiae also has limited substrate specificity.

3. UbiD, UbiX - 3-polyprenyl-4-hydroxybenzoate decarboxylase catalyzes the third reaction in ubiquinone biosynthesis. There is a second decarboxylase present in E. coli, the ubiX gene product. It is present in much lower levels than the ubiD encoded enzyme. The genes ubiD and ubiX, having no sequence homologies with each other, both encode enzymes with 3-octaprenyl-4-hydroxybenzoate lyase activities in the ubiquinone biosynthetic pathway (Ref.8). These proteins belong to a select group of approximately 200 isofunctional enzymes in E. coli. The redundancy of UbiD and UbiX proteins, occurring at the third step of the pathway, is both puzzling and intriguing.

===== The biosynthesis of Q involves at least nine reactions:=================

Three of these reactions involve hydroxylations resulting in the introduction of hydroxyl groups at positions C-6, C-4, and C-5 of the benzene nucleus of Q. The genes encoding the enzymes responsible for these hydroxylations, ubiB, ubiH, and ubiF:

4. UbiB - ( gene names: ubiB, yigR, fsrC, fre, fadI )- in E.coli - 2-octaprenylphenol 6-hydroxylase – product of gene ubiB (aarF) is believed to catalyze the first hydroxylation step in the pathway. ubiB was first discovered as a gene encoding flavin reductase . and later identified.
The functional role of the ubiB gene product in the hydroxylation of octaprenylphenol is unknown. The ubiB gene does not contain sequence identity corresponding to known monooxygenases in the databases. ubiB shares sequence identity with the ABC1 gene in S. cerevisiae, which is required for function of the mitochondrial bc1 complex. Recently, the Arabidopsis thaliana homologue of ABC1 was identified through functional complementation of a yeast ABC1 deletion mutant. Thus, the function of ABC1 in the biosynthesis of CoQ is likely to be conserved. It was shown that Abc1 and Abc1-related proteins are part of a large family of proteins in both eukaryotes and prokaryotes, including Mycobacterium tuberculosis, Mycobacterium leprae, and Clostridium pasteurianum.
Along with ABC1, ubiB is part of a large family of proteins that contain motifs found in eukaryotic-type protein kinases , although it is not known if the protein encoded by ubiB contains kinase activity or what substrates it may act on.
5. UbiH - In E.coli - 2-octaprenyl-6-methoxyphenol hydroxylase (EC 1.14.13.-). The COQ6 gene shows sequence similarity to E. coli
ubiH.
6. UbiG - In E.coli - 3-demethylubiquinone-9 3-methyltransferase (EC 2.1.1.64) / 2-octaprenyl-6-hydroxyphenol methylase .The biosynthesis of ubiquinone requires two O-methylation reactions. Recent studies have shown that one O-methyltransferase, identified as UbiG in E. coli and Coq3 in yeast, catalyzes both O-methylation steps in CoQ biosynthesis. The UbiG and UbiE amino acid sequences both contain an S-adenosylmethionine-binding motif which is shared by some, but not all, methyltransferases.
7. UbiE - The ubiE gene product, a C-methyltransferase, catalyzes reactions in both ubiquinone (Q) and menaquinone (MK) biosynthesis. Q biosynthesis and MK biosynthesis diverge after the formation of chorismate and the pathways proceed independently except for the C methylation step. In MK biosynthesis the ubiE encoded enzyme catalyzes the conversion of demethylmenaquinone to menaquinone. The corresponding C-methyltransferase in yeast was identified as COQ5 with 44% sequence identity over 262 amino acids to UbiE, which is required for a C-methyltransferase step in the Q and menaquinone biosynthetic pathways in Escherichia coli. Both the ubiE and COQ5 coding sequences contain sequence motifs common to a wide variety of S-adenosyl-L-methionine-dependent methyltransferases.


References:

1. R. Meganathan. Ubiquinone biosynthesis in microorganisms.
FEMS Microbiology Letters, Volume 203, Issue 2, 25 September 2001, pp.131-139

1a. Kwon O, Druce-Hoffman M, Meganathan R. Regulation of the ubiquinone (coenzyme Q) biosynthetic genes ubiCA in Escherichia coli. Curr Microbiol. 2005 Apr;50(4):180-9. Epub 2005 Mar 15.
PMID: 15902464 .

2. Szkopinska A. Ubiquinone. Biosynthesis of quinone ring and its isoprenoid side chain. Intracellular localization. Acta Biochim Pol. 2000;47(2):469-80. Review.

3. Makoto Kawamukai. Biosynthesis, bioproduction and novel roles of ubiquinone. Journal of Bioscience and Bioengineering, Volume 94, Issue 6, December 2002, pp. 511-517

4. Poon WW, Davis DE, Ha HT, Jonassen T, Rather PN, Clarke CF. Identification of Escherichia coli ubiB, a gene required for the first monooxygenase step in ubiquinone biosynthesis. J Bacteriol. 2000 Sep;182(18):5139-46.

5.Turunen M, Olsson J, Dallner G. Metabolism and function of coenzyme Q. Biochim Biophys Acta. 2004 Jan 28;1660(1-2):171-99. Review.

6.Soballe B, Poole RK. Microbial ubiquinones: multiple roles in respiration, gene regulation and oxidative stress management.Microbiology. 1999 Aug;145 ( Pt 8):1817-30. Review.

7.Hsu AY, Poon WW, Shepherd JA, Myles DC, Clarke CF.Complementation of coq3 mutant yeast by mitochondrial targeting of the Escherichia coli UbiG polypeptide: evidence that UbiG catalyzes both O-methylation steps in ubiquinone biosynthesis. Biochemistry, 1996, Jul 30;35(30):9797-806.

8.Zhang H, Javor GT. "Regulation of the isofunctional genes ubiD and ubiX of the ubiquinone biosynthetic pathway of Escherichia coli." FEMS Microbiol Lett. 2003; 223(1);67-72.

9.Stadthagen G, Kordulakova J, Griffin R, Constant P, Bottova I, Barilone N, Gicquel B, Daffe M, Jackson M. p-Hydroxybenzoic acid synthesis in Mycobacterium tuberculosis.
J Biol Chem. 2005 Dec 9;280(49):40699-706. PMID: 16210318

10.M. Gulmezian, H. Zhang, G. T. Javor, and C. F. Clarke.Genetic Evidence for an Interaction of the UbiG O-Methyltransferase with UbiX in Escherichia coli Coenzyme Q Biosynthesis.
J. Bacteriol., September 1, 2006; 188(17): 6435 - 6439.

11. Liu J, Liu JH. Ubiquinone (coenzyme Q) biosynthesis in Chlamydophila pneumoniae AR39: identification of the ubiD gene.Acta Biochim Biophys Sin (Shanghai). 2006 Oct;38(10):725-30.
PMID: 17033719

12. M. Gulmezian, H. Zhang, G. T. Javor, and C. F. Clarke. Genetic Evidence for an Interaction of the UbiG O-Methyltransferase with UbiX in Escherichia coli Coenzyme Q Biosynthesis.
J. Bacteriol., September 1, 2006; 188(17): 6435 - 6439.

13. A. Johnson, P. Gin, B. N. Marbois, E. J. Hsieh, M. Wu, M. H. Barros, C. F. Clarke, and A. Tzagoloff. COQ9, a New Gene Required for the Biosynthesis of Coenzyme Q in Saccharomyces cerevisiae. J. Biol. Chem., 2005; 280(36): 31397 - 31404.

14. Marbois, B. N., Gin, P., Faull, K. F., Poon, W. W., Lee, P. T., Strahan, J., Shepherd, J. N., and Clarke, C. F. (2005) Coq3 and Coq4 Define a Polypeptide Complex in Yeast Mitochondria for the Biosynthesis of Coenzyme Q. J. Biol. Chem. 280, 20231–20238

15. M. H. Barros, A. Johnson, P. Gin, B. N. Marbois, C. F. Clarke, and A. Tzagoloff. The Saccharomyces cerevisiae COQ10 Gene Encodes a START Domain Protein Required for Function of Coenzyme Q in Respiration. J. Biol. Chem., December 30, 2005; 280(52): 42627 - 42635.

Literature:
p-Hydroxybenzoic acid synthesis in Mycobacterium tuberculosis. Stadthagen G The Journal of biological chemistry 2005 Dec 9, PMID 16210318
Regulation of the ubiquinone (coenzyme Q) biosynthetic genes ubiCA in Escherichia coli. Kwon O Current microbiology 2005 Apr, PMID 15902464
Ubiquinone (coenzyme Q) biosynthesis in Chlamydophila pneumoniae AR39: identification of the ubiD gene. Liu J Acta biochimica et biophysica Sinica 2006 Oct, PMID 17033719